Pathway: LPS lipid A biosynthesis
Organism: Shewanella sp. (strain ANA-3)

Class: Bacterial outer membrane biogenesis

Member: Bifunctional protein GlmU, gene glmU (Shewana3_4128), UniProt A0L2S6, EC 2.7.7.23, 2.3.1.157
  alpha-D-glucosamine 1-phosphate + acetyl-CoA = N-acetyl-alpha-D-glucosamine 1-phosphate + CoA + H(+) [RHEA:13725]
  N-acetyl-alpha-D-glucosamine 1-phosphate + UTP + H(+) = UDP-N-acetyl-alpha-D-glucosamine + diphosphate [RHEA:13509]
  Cofactors: Mg(2+)
  Location: Cytoplasm
  Evidence for the pathway: by sequence model
Member: Lipid-A-disaccharide synthase, gene lpxB (Shewana3_2802), UniProt A0KZ10, EC 2.4.1.182
  a lipid X + a UDP-2-N,3-O-bis[(3R)-3-hydroxyacyl]-alpha-D-glucosamine = a lipid A disaccharide + UDP + H(+) [RHEA:67828]
  Evidence for the pathway: by sequence model
